CDON
Type: protein
Organism: Homo sapiens
Identifier: Q4KMG0
Protein name: Cell adhesion molecule-related/down-regulated by oncogenes

Targets:
1. CDON up-regulates the activity of ABL1 by binding. PMID 19470755
2. CDON up-regulates the activity of BNIP2 by binding. PMID 18678706
3. CDON up-regulates the activity of MAPK14 by binding. PMID 18678706
4. CDON up-regulates the activity of SPAG9 by binding. PMID 17074887, PMID 18678706
5. CDON acts, with unknown effect, on MAP3K5 by binding; acting in CDON/SPAG9. PMID 22337877
6. CDON acts, with unknown effect, on MAP3K7 by binding; acting in CDON/SPAG9. PMID 22337877
7. CDON is a component of CDON/BOC/PTCH1 (complex). PMID 21664576
8. CDON is a component of CDON/SPAG9 (complex). PMID 17074887